Schematic figure depicting the potential role of LPS on endometrial receptivity in sheep
LPS Regulates Endometrial Immune Homeostasis and Receptivity Through the TLR4/ERK Pathway in Sheep. Jinzi Wei, et al. Animals (Basel). 2025 Jun;15(12). PMC12189910, F8

Schematic figure depicting the potential role of LPS on endometrial receptivity in sheep. In the presence of LPS, the TLR 4/ERK signaling pathway is activated, and TLR4 and ERK phosphorylation inhibitors significantly reduced the expression of TLR4 and p-ERK, down-regulated Th1 cytokines, up-regulated Th2 cytokines, and alleviated the disruption of genes for attachment

Text mining of the figure suggests these Homo sapiens genes: ITGB3, ITGB5, LIF, TLR4
